Glycerolipid metabolism in Sungouiella intermedia (part 1 of 3)
Subsystem of sintGEM, a genome-scale metabolic model of Sungouiella intermedia. It holds 327 reactions and 19 genes.

- 2-methylbutanal + H+ + NADPH → 2-methylbutanol + NADP(+) in the cytoplasm. aldehyde dehydrogenase (2-methylbutanol, NADP) (EC 1.1.1.-, 1.1.1.2), encoded by YOR120W or YCR105W or YCR105W or YOR120W or YOR120W. PMID 12210903, 12423374.
- acetaldehyde + H2O + NADP(+) → acetate + 2 H+ + NADPH in the cytoplasm. aldehyde dehydrogenase (acetaldehyde, NADP) (EC 1.2.1.4), encoded by YER073W. PMID 15256563.
- H2O + indol-3-ylacetaldehyde + NADP(+) → 2 H+ + indole-3-acetate + NADPH in the cytoplasm. aldehyde dehydrogenase (indole-3-acetaldehyde, NADP) (EC 1.2.1.4), encoded by YER073W.
- glycerol + NADP(+) → glycerone + H+ + NADPH in the cytoplasm. glycerol dehydrogenase (NADP-dependent) (EC 1.1.1.156), encoded by YOR120W or YOR120W or YOR120W. PMID 11113971.
- ATP + glycerone → ADP + dihydroxyacetone phosphate + H+ in the cytoplasm. dihydroxyacetone kinase (EC 2.7.1.28, 2.7.1.29), encoded by YFL053W.
- H+ + NADPH + phenylacetaldehyde → 2-phenylethanol + NADP(+) in the cytoplasm. aldehyde dehydrogenase (2-phenylethanol, NADP) (EC 1.1.1.2), encoded by YCR105W or YCR105W. PMID 11742541, 12423374.
- acetaldehyde + H2O + NAD → acetate + 2 H+ + NADH in the mitochondrion. aldehyde dehydrogenase (acetylaldehyde, NAD) (EC 1.2.1.5), encoded by YER073W. PMID 15256563.
- acetaldehyde + H2O + NADP(+) → acetate + 2 H+ + NADPH in the mitochondrion. aldehyde dehydrogenase (acetylaldehyde, NADP) (EC 1.2.1.5), encoded by YER073W. PMID 15256563.
- H2O + indol-3-ylacetaldehyde + NAD → 2 H+ + indole-3-acetate + NADH in the mitochondrion. aldehyde dehydrogenase (indole-3-acetaldehyde, NAD) (EC 1.2.1.5), encoded by YER073W.
- H2O + indol-3-ylacetaldehyde + NADP(+) → 2 H+ + indole-3-acetate + NADPH in the mitochondrion. aldehyde dehydrogenase (indole-3-acetaldehyde, NADP) (EC 1.2.1.5), encoded by YER073W. PMID 9675847.
- 3-methylbutanal + H+ + NADPH → isoamylol + NADP(+) in the cytoplasm. aldehyde dehydrogenase (isoamyl alcohol, NADP) (EC 1.1.1.2), encoded by YCR105W or YCR105W. PMID 11742541, 12423374.
- H+ + isobutyraldehyde + NADPH → isobutanol + NADP(+) in the cytoplasm. aldehyde dehydrogenase (isobutyl alcohol, NADP) (EC 1.1.1.2), encoded by YCR105W or YCR105W. PMID 11742541, 12423374.
- 4-aminobutanal + H2O + NAD → gamma-aminobutyrate + 2 H+ + NADH in the mitochondrion. Aminobutyraldehyde dehydrogenase (EC 1.2.1.5), encoded by YER073W.
- palmitoyl-CoA + glycerol 3-phosphate → coenzyme A + 1-acyl-sn-glycerol 3-phosphate (16:0) in the endoplasmic reticulum membrane. glycerol-3-phosphate acyltransferase (16:0), ER membrane (EC 2.3.1.15, 2.3.1.42), encoded by YBL011W or YBL011W. PMID 22345606.
- oleoyl-CoA + 1-acyl-sn-glycerol 3-phosphate (16:0) → coenzyme A + phosphatidate (1-16:0, 2-18:1) in the endoplasmic reticulum membrane. 1-acyl-sn-glycerol-3-phosphate acyltransferase (1-16:0, 2-18:1), ER membrane (EC 2.3.1.23, 2.3.1.51), encoded by YDL052C. PMID 22345606.
- H2O + phosphatidate (1-16:0, 2-18:1) → phosphate + diglyceride (1-16:0, 2-18:1) in the endoplasmic reticulum membrane. PA phosphatase (1-16:0, 2-18:1), ER membrane (EC 3.1.3.4), encoded by YMR165C. PMID 22345606.
- palmitoyl-CoA + diglyceride (1-16:0, 2-18:1) → coenzyme A + triglyceride (1-16:0, 2-18:1, 3-16:0) in the endoplasmic reticulum membrane. diacylglycerol acyltransferase (1-16:0, 2-18:1, 3-16:0), ER membrane (EC 2.3.1.20, 2.3.1.22, 2.3.1.26), encoded by YNR019W or YOR245C. PMID 22345606.
- palmitoleoyl-CoA(4-) + diglyceride (1-16:0, 2-18:1) → coenzyme A + triglyceride (1-16:0, 2-18:1, 3-16:1) in the endoplasmic reticulum membrane. diacylglycerol acyltransferase (1-16:0, 2-18:1, 3-16:1), ER membrane (EC 2.3.1.20, 2.3.1.22, 2.3.1.26), encoded by YNR019W or YOR245C. PMID 22345606.
- diglyceride (1-16:0, 2-18:1) + phosphatidylethanolamine (1-16:0, 2-16:1) ⇌ triglyceride (1-16:0, 2-18:1, 3-16:1) + 1-acylglycerophosphoethanolamine (16:0) in the endoplasmic reticulum membrane. PE (1-16:0, 2-16:1) diacylglycerol (1-16:0, 2-18:1) acyltransferase, ER membrane (EC 2.3.1.158), encoded by YNR008W. PMID 22345606.
- diglyceride (1-16:0, 2-18:1) + phosphatidylethanolamine (1-16:1, 2-16:1) ⇌ triglyceride (1-16:0, 2-18:1, 3-16:1) + 1-acylglycerophosphoethanolamine (16:1) in the endoplasmic reticulum membrane. PE (1-16:1, 2-16:1) diacylglycerol (1-16:0, 2-18:1) acyltransferase, ER membrane (EC 2.3.1.158), encoded by YNR008W. PMID 22345606.
- diglyceride (1-16:0, 2-18:1) + phosphatidylethanolamine (1-18:0, 2-16:1) ⇌ triglyceride (1-16:0, 2-18:1, 3-16:1) + 1-acylglycerophosphoethanolamine (18:0) in the endoplasmic reticulum membrane. PE (1-18:0, 2-16:1) diacylglycerol (1-16:0, 2-18:1) acyltransferase, ER membrane (EC 2.3.1.158), encoded by YNR008W. PMID 22345606.
- diglyceride (1-16:0, 2-18:1) + phosphatidylethanolamine (1-18:1, 2-16:1) ⇌ triglyceride (1-16:0, 2-18:1, 3-16:1) + 1-acylglycerophosphoethanolamine (18:1) in the endoplasmic reticulum membrane. PE (1-18:1, 2-16:1) diacylglycerol (1-16:0, 2-18:1) acyltransferase, ER membrane (EC 2.3.1.158), encoded by YNR008W. PMID 22345606.
- diglyceride (1-16:0, 2-18:1) + phosphatidylcholine (1-16:0, 2-16:1) ⇌ triglyceride (1-16:0, 2-18:1, 3-16:1) + 1-acylglycerophosphocholine (16:0) in the endoplasmic reticulum membrane. PC (1-16:0, 2-16:1) diacylglycerol (1-16:0, 2-18:1) acyltransferase, ER membrane (EC 2.3.1.158), encoded by YNR008W. PMID 22345606.
- diglyceride (1-16:0, 2-18:1) + phosphatidylcholine (1-16:1, 2-16:1) ⇌ triglyceride (1-16:0, 2-18:1, 3-16:1) + 1-acylglycerophosphocholine (16:1) in the endoplasmic reticulum membrane. PC (1-16:1, 2-16:1) diacylglycerol (1-16:0, 2-18:1) acyltransferase, ER membrane (EC 2.3.1.158), encoded by YNR008W. PMID 22345606.
- diglyceride (1-16:0, 2-18:1) + phosphatidylcholine (1-18:0, 2-16:1) ⇌ triglyceride (1-16:0, 2-18:1, 3-16:1) + 1-acylglycerophosphocholine (18:0) in the endoplasmic reticulum membrane. PC (1-18:0, 2-16:1) diacylglycerol (1-16:0, 2-18:1) acyltransferase, ER membrane (EC 2.3.1.158), encoded by YNR008W. PMID 22345606.
- diglyceride (1-16:0, 2-18:1) + phosphatidylcholine (1-18:1, 2-16:1) ⇌ triglyceride (1-16:0, 2-18:1, 3-16:1) + 1-acylglycerophosphocholine (18:1) in the endoplasmic reticulum membrane. PC (1-18:1, 2-16:1) diacylglycerol (1-16:0, 2-18:1) acyltransferase, ER membrane (EC 2.3.1.158), encoded by YNR008W. PMID 22345606.
- diglyceride (1-16:0, 2-16:1) + phosphatidylcholine (1-18:1, 2-16:1) ⇌ triglyceride (1-16:0, 2-16:1, 3-16:1) + 1-acylglycerophosphocholine (18:1) in the endoplasmic reticulum membrane. PC (1-18:1, 2-16:1) diacylglycerol (1-16:0, 2-16:1) acyltransferase, ER membrane (EC 2.3.1.158), encoded by YNR008W. PMID 22345606.
- diglyceride (1-16:0, 2-16:1) + phosphatidylethanolamine (1-16:0, 2-16:1) ⇌ triglyceride (1-16:0, 2-16:1, 3-16:1) + 1-acylglycerophosphoethanolamine (16:0) in the endoplasmic reticulum membrane. PE (1-16:0, 2-16:1) diacylglycerol (1-16:0, 2-16:1) acyltransferase, ER membrane (EC 2.3.1.158), encoded by YNR008W. PMID 22345606.
- diglyceride (1-16:0, 2-16:1) + phosphatidylethanolamine (1-16:1, 2-16:1) ⇌ triglyceride (1-16:0, 2-16:1, 3-16:1) + 1-acylglycerophosphoethanolamine (16:1) in the endoplasmic reticulum membrane. PE (1-16:1, 2-16:1) diacylglycerol (1-16:0, 2-16:1) acyltransferase, ER membrane (EC 2.3.1.158), encoded by YNR008W. PMID 22345606.
- diglyceride (1-16:0, 2-16:1) + phosphatidylethanolamine (1-18:0, 2-16:1) ⇌ triglyceride (1-16:0, 2-16:1, 3-16:1) + 1-acylglycerophosphoethanolamine (18:0) in the endoplasmic reticulum membrane. PE (1-18:0, 2-16:1) diacylglycerol (1-16:0, 2-16:1) acyltransferase, ER membrane (EC 2.3.1.158), encoded by YNR008W. PMID 22345606.
- diglyceride (1-16:0, 2-16:1) + phosphatidylethanolamine (1-18:1, 2-16:1) ⇌ triglyceride (1-16:0, 2-16:1, 3-16:1) + 1-acylglycerophosphoethanolamine (18:1) in the endoplasmic reticulum membrane. PE (1-18:1, 2-16:1) diacylglycerol (1-16:0, 2-16:1) acyltransferase, ER membrane (EC 2.3.1.158), encoded by YNR008W. PMID 22345606.
- diglyceride (1-16:0, 2-16:1) + phosphatidylcholine (1-16:0, 2-16:1) ⇌ triglyceride (1-16:0, 2-16:1, 3-16:1) + 1-acylglycerophosphocholine (16:0) in the endoplasmic reticulum membrane. PC (1-16:0, 2-16:1) diacylglycerol (1-16:0, 2-16:1) acyltransferase, ER membrane (EC 2.3.1.158), encoded by YNR008W. PMID 22345606.
- diglyceride (1-16:0, 2-16:1) + phosphatidylcholine (1-16:1, 2-16:1) ⇌ triglyceride (1-16:0, 2-16:1, 3-16:1) + 1-acylglycerophosphocholine (16:1) in the endoplasmic reticulum membrane. PC (1-16:1, 2-16:1) diacylglycerol (1-16:0, 2-16:1) acyltransferase, ER membrane (EC 2.3.1.158), encoded by YNR008W. PMID 22345606.
- diglyceride (1-16:0, 2-16:1) + phosphatidylcholine (1-18:0, 2-16:1) ⇌ triglyceride (1-16:0, 2-16:1, 3-16:1) + 1-acylglycerophosphocholine (18:0) in the endoplasmic reticulum membrane. PC (1-18:0, 2-16:1) diacylglycerol (1-16:0, 2-16:1) acyltransferase, ER membrane (EC 2.3.1.158), encoded by YNR008W. PMID 22345606.
- diglyceride (1-16:0, 2-16:1) + phosphatidylcholine (1-18:0, 2-18:1) ⇌ triglyceride (1-16:0, 2-16:1, 3-18:1) + 1-acylglycerophosphocholine (18:0) in the endoplasmic reticulum membrane. PC (1-18:0, 2-18:1) diacylglycerol (1-16:0, 2-16:1) acyltransferase, ER membrane (EC 2.3.1.158), encoded by YNR008W. PMID 22345606.
- diglyceride (1-16:0, 2-16:1) + phosphatidylethanolamine (1-16:0, 2-18:1) ⇌ triglyceride (1-16:0, 2-16:1, 3-18:1) + 1-acylglycerophosphoethanolamine (16:0) in the endoplasmic reticulum membrane. PE (1-16:0, 2-18:1) diacylglycerol (1-16:0, 2-16:1) acyltransferase, ER membrane (EC 2.3.1.158), encoded by YNR008W. PMID 22345606.
- diglyceride (1-16:0, 2-16:1) + phosphatidylethanolamine (1-16:1, 2-18:1) ⇌ triglyceride (1-16:0, 2-16:1, 3-18:1) + 1-acylglycerophosphoethanolamine (16:1) in the endoplasmic reticulum membrane. PE (1-16:1, 2-18:1) diacylglycerol (1-16:0, 2-16:1) acyltransferase, ER membrane (EC 2.3.1.158), encoded by YNR008W. PMID 22345606.
- diglyceride (1-16:0, 2-16:1) + phosphatidylethanolamine (1-18:0, 2-18:1) ⇌ triglyceride (1-16:0, 2-16:1, 3-18:1) + 1-acylglycerophosphoethanolamine (18:0) in the endoplasmic reticulum membrane. PE (1-18:0, 2-18:1) diacylglycerol (1-16:0, 2-16:1) acyltransferase, ER membrane (EC 2.3.1.158), encoded by YNR008W. PMID 22345606.
- diglyceride (1-16:0, 2-16:1) + phosphatidylethanolamine (1-18:1, 2-18:1) ⇌ triglyceride (1-16:0, 2-16:1, 3-18:1) + 1-acylglycerophosphoethanolamine (18:1) in the endoplasmic reticulum membrane. PE (1-18:1, 2-18:1) diacylglycerol (1-16:0, 2-16:1) acyltransferase, ER membrane (EC 2.3.1.158), encoded by YNR008W. PMID 22345606.
- diglyceride (1-16:0, 2-16:1) + phosphatidylcholine (1-16:0, 2-18:1) ⇌ triglyceride (1-16:0, 2-16:1, 3-18:1) + 1-acylglycerophosphocholine (16:0) in the endoplasmic reticulum membrane. PC (1-16:0, 2-18:1) diacylglycerol (1-16:0, 2-16:1) acyltransferase, ER membrane (EC 2.3.1.158), encoded by YNR008W. PMID 22345606.
- diglyceride (1-16:0, 2-16:1) + phosphatidylcholine (1-16:1, 2-18:1) ⇌ triglyceride (1-16:0, 2-16:1, 3-18:1) + 1-acylglycerophosphocholine (16:1) in the endoplasmic reticulum membrane. PC (1-16:1, 2-18:1) diacylglycerol (1-16:0, 2-16:1) acyltransferase, ER membrane (EC 2.3.1.158), encoded by YNR008W. PMID 22345606.
- diglyceride (1-16:0, 2-16:1) + phosphatidylcholine (1-18:1, 2-18:1) ⇌ triglyceride (1-16:0, 2-16:1, 3-18:1) + 1-acylglycerophosphocholine (18:1) in the endoplasmic reticulum membrane. PC (1-18:1, 2-18:1) diacylglycerol (1-16:0, 2-16:1) acyltransferase, ER membrane (EC 2.3.1.158), encoded by YNR008W. PMID 22345606.
- diglyceride (1-16:1, 2-16:1) + phosphatidylcholine (1-18:1, 2-16:1) ⇌ triglyceride (1-16:1, 2-16:1, 3-16:1) + 1-acylglycerophosphocholine (18:1) in the endoplasmic reticulum membrane. PC (1-18:1, 2-16:1) diacylglycerol (1-16:1, 2-16:1) acyltransferase, ER membrane (EC 2.3.1.158), encoded by YNR008W. PMID 22345606.
- diglyceride (1-16:1, 2-16:1) + phosphatidylethanolamine (1-16:0, 2-16:1) ⇌ triglyceride (1-16:1, 2-16:1, 3-16:1) + 1-acylglycerophosphoethanolamine (16:0) in the endoplasmic reticulum membrane. PE (1-16:0, 2-16:1) diacylglycerol (1-16:1, 2-16:1) acyltransferase, ER membrane (EC 2.3.1.158), encoded by YNR008W. PMID 22345606.
- diglyceride (1-16:1, 2-16:1) + phosphatidylethanolamine (1-16:1, 2-16:1) ⇌ triglyceride (1-16:1, 2-16:1, 3-16:1) + 1-acylglycerophosphoethanolamine (16:1) in the endoplasmic reticulum membrane. PE (1-16:1, 2-16:1) diacylglycerol (1-16:1, 2-16:1) acyltransferase, ER membrane (EC 2.3.1.158), encoded by YNR008W. PMID 22345606.
- diglyceride (1-16:1, 2-16:1) + phosphatidylethanolamine (1-18:0, 2-16:1) ⇌ triglyceride (1-16:1, 2-16:1, 3-16:1) + 1-acylglycerophosphoethanolamine (18:0) in the endoplasmic reticulum membrane. PE (1-18:0, 2-16:1) diacylglycerol (1-16:1, 2-16:1) acyltransferase, ER membrane (EC 2.3.1.158), encoded by YNR008W. PMID 22345606.
- diglyceride (1-16:1, 2-16:1) + phosphatidylethanolamine (1-18:1, 2-16:1) ⇌ triglyceride (1-16:1, 2-16:1, 3-16:1) + 1-acylglycerophosphoethanolamine (18:1) in the endoplasmic reticulum membrane. PE (1-18:1, 2-16:1) diacylglycerol (1-16:1, 2-16:1) acyltransferase, ER membrane (EC 2.3.1.158), encoded by YNR008W. PMID 22345606.
- diglyceride (1-16:1, 2-16:1) + phosphatidylcholine (1-16:0, 2-16:1) ⇌ triglyceride (1-16:1, 2-16:1, 3-16:1) + 1-acylglycerophosphocholine (16:0) in the endoplasmic reticulum membrane. PC (1-16:0, 2-16:1) diacylglycerol (1-16:1, 2-16:1) acyltransferase, ER membrane (EC 2.3.1.158), encoded by YNR008W. PMID 22345606.
- diglyceride (1-16:1, 2-16:1) + phosphatidylcholine (1-16:1, 2-16:1) ⇌ triglyceride (1-16:1, 2-16:1, 3-16:1) + 1-acylglycerophosphocholine (16:1) in the endoplasmic reticulum membrane. PC (1-16:1, 2-16:1) diacylglycerol (1-16:1, 2-16:1) acyltransferase, ER membrane (EC 2.3.1.158), encoded by YNR008W. PMID 22345606.
- diglyceride (1-16:1, 2-16:1) + phosphatidylcholine (1-18:0, 2-16:1) ⇌ triglyceride (1-16:1, 2-16:1, 3-16:1) + 1-acylglycerophosphocholine (18:0) in the endoplasmic reticulum membrane. PC (1-18:0, 2-16:1) diacylglycerol (1-16:1, 2-16:1) acyltransferase, ER membrane (EC 2.3.1.158), encoded by YNR008W. PMID 22345606.
- diglyceride (1-16:1, 2-16:1) + phosphatidylcholine (1-18:0, 2-18:1) ⇌ triglyceride (1-16:1, 2-16:1, 3-18:1) + 1-acylglycerophosphocholine (18:0) in the endoplasmic reticulum membrane. PC (1-18:0, 2-18:1) diacylglycerol (1-16:1, 2-16:1) acyltransferase, ER membrane (EC 2.3.1.158), encoded by YNR008W. PMID 22345606.
- diglyceride (1-16:1, 2-16:1) + phosphatidylethanolamine (1-16:0, 2-18:1) ⇌ triglyceride (1-16:1, 2-16:1, 3-18:1) + 1-acylglycerophosphoethanolamine (16:0) in the endoplasmic reticulum membrane. PE (1-16:0, 2-18:1) diacylglycerol (1-16:1, 2-16:1) acyltransferase, ER membrane (EC 2.3.1.158), encoded by YNR008W. PMID 22345606.
- diglyceride (1-16:1, 2-16:1) + phosphatidylethanolamine (1-16:1, 2-18:1) ⇌ triglyceride (1-16:1, 2-16:1, 3-18:1) + 1-acylglycerophosphoethanolamine (16:1) in the endoplasmic reticulum membrane. PE (1-16:1, 2-18:1) diacylglycerol (1-16:1, 2-16:1) acyltransferase, ER membrane (EC 2.3.1.158), encoded by YNR008W. PMID 22345606.
- diglyceride (1-16:1, 2-16:1) + phosphatidylethanolamine (1-18:0, 2-18:1) ⇌ triglyceride (1-16:1, 2-16:1, 3-18:1) + 1-acylglycerophosphoethanolamine (18:0) in the endoplasmic reticulum membrane. PE (1-18:0, 2-18:1) diacylglycerol (1-16:1, 2-16:1) acyltransferase, ER membrane (EC 2.3.1.158), encoded by YNR008W. PMID 22345606.
- diglyceride (1-16:1, 2-16:1) + phosphatidylethanolamine (1-18:1, 2-18:1) ⇌ triglyceride (1-16:1, 2-16:1, 3-18:1) + 1-acylglycerophosphoethanolamine (18:1) in the endoplasmic reticulum membrane. PE (1-18:1, 2-18:1) diacylglycerol (1-16:1, 2-16:1) acyltransferase, ER membrane (EC 2.3.1.158), encoded by YNR008W. PMID 22345606.
- diglyceride (1-16:1, 2-16:1) + phosphatidylcholine (1-16:0, 2-18:1) ⇌ triglyceride (1-16:1, 2-16:1, 3-18:1) + 1-acylglycerophosphocholine (16:0) in the endoplasmic reticulum membrane. PC (1-16:0, 2-18:1) diacylglycerol (1-16:1, 2-16:1) acyltransferase, ER membrane (EC 2.3.1.158), encoded by YNR008W. PMID 22345606.
- diglyceride (1-16:1, 2-16:1) + phosphatidylcholine (1-16:1, 2-18:1) ⇌ triglyceride (1-16:1, 2-16:1, 3-18:1) + 1-acylglycerophosphocholine (16:1) in the endoplasmic reticulum membrane. PC (1-16:1, 2-18:1) diacylglycerol (1-16:1, 2-16:1) acyltransferase, ER membrane (EC 2.3.1.158), encoded by YNR008W. PMID 22345606.
- diglyceride (1-16:1, 2-16:1) + phosphatidylcholine (1-18:1, 2-18:1) ⇌ triglyceride (1-16:1, 2-16:1, 3-18:1) + 1-acylglycerophosphocholine (18:1) in the endoplasmic reticulum membrane. PC (1-18:1, 2-18:1) diacylglycerol (1-16:1, 2-16:1) acyltransferase, ER membrane (EC 2.3.1.158), encoded by YNR008W. PMID 22345606.
- diglyceride (1-18:0, 2-16:1) + phosphatidylcholine (1-18:1, 2-16:1) ⇌ triglyceride (1-18:0, 2-16:1, 3-16:1) + 1-acylglycerophosphocholine (18:1) in the endoplasmic reticulum membrane. PC (1-18:1, 2-16:1) diacylglycerol (1-18:0, 2-16:1) acyltransferase, ER membrane (EC 2.3.1.158), encoded by YNR008W. PMID 22345606.
- diglyceride (1-18:0, 2-16:1) + phosphatidylethanolamine (1-16:0, 2-16:1) ⇌ triglyceride (1-18:0, 2-16:1, 3-16:1) + 1-acylglycerophosphoethanolamine (16:0) in the endoplasmic reticulum membrane. PE (1-16:0, 2-16:1) diacylglycerol (1-18:0, 2-16:1) acyltransferase, ER membrane (EC 2.3.1.158), encoded by YNR008W. PMID 22345606.
- diglyceride (1-18:0, 2-16:1) + phosphatidylethanolamine (1-16:1, 2-16:1) ⇌ triglyceride (1-18:0, 2-16:1, 3-16:1) + 1-acylglycerophosphoethanolamine (16:1) in the endoplasmic reticulum membrane. PE (1-16:1, 2-16:1) diacylglycerol (1-18:0, 2-16:1) acyltransferase, ER membrane (EC 2.3.1.158), encoded by YNR008W. PMID 22345606.
- diglyceride (1-18:0, 2-16:1) + phosphatidylethanolamine (1-18:0, 2-16:1) ⇌ triglyceride (1-18:0, 2-16:1, 3-16:1) + 1-acylglycerophosphoethanolamine (18:0) in the endoplasmic reticulum membrane. PE (1-18:0, 2-16:1) diacylglycerol (1-18:0, 2-16:1) acyltransferase, ER membrane (EC 2.3.1.158), encoded by YNR008W. PMID 22345606.
- diglyceride (1-18:0, 2-16:1) + phosphatidylethanolamine (1-18:1, 2-16:1) ⇌ triglyceride (1-18:0, 2-16:1, 3-16:1) + 1-acylglycerophosphoethanolamine (18:1) in the endoplasmic reticulum membrane. PE (1-18:1, 2-16:1) diacylglycerol (1-18:0, 2-16:1) acyltransferase, ER membrane (EC 2.3.1.158), encoded by YNR008W. PMID 22345606.
- diglyceride (1-18:0, 2-16:1) + phosphatidylcholine (1-16:0, 2-16:1) ⇌ triglyceride (1-18:0, 2-16:1, 3-16:1) + 1-acylglycerophosphocholine (16:0) in the endoplasmic reticulum membrane. PC (1-16:0, 2-16:1) diacylglycerol (1-18:0, 2-16:1) acyltransferase, ER membrane (EC 2.3.1.158), encoded by YNR008W. PMID 22345606.
- diglyceride (1-18:0, 2-16:1) + phosphatidylcholine (1-16:1, 2-16:1) ⇌ triglyceride (1-18:0, 2-16:1, 3-16:1) + 1-acylglycerophosphocholine (16:1) in the endoplasmic reticulum membrane. PC (1-16:1, 2-16:1) diacylglycerol (1-18:0, 2-16:1) acyltransferase, ER membrane (EC 2.3.1.158), encoded by YNR008W. PMID 22345606.
- diglyceride (1-18:0, 2-16:1) + phosphatidylcholine (1-18:0, 2-16:1) ⇌ triglyceride (1-18:0, 2-16:1, 3-16:1) + 1-acylglycerophosphocholine (18:0) in the endoplasmic reticulum membrane. PC (1-18:0, 2-16:1) diacylglycerol (1-18:0, 2-16:1) acyltransferase, ER membrane (EC 2.3.1.158), encoded by YNR008W. PMID 22345606.
- diglyceride (1-18:0, 2-16:1) + phosphatidylcholine (1-18:0, 2-18:1) ⇌ triglyceride (1-18:0, 2-16:1, 3-18:1) + 1-acylglycerophosphocholine (18:0) in the endoplasmic reticulum membrane. PC (1-18:0, 2-18:1) diacylglycerol (1-18:0, 2-16:1) acyltransferase, ER membrane (EC 2.3.1.158), encoded by YNR008W. PMID 22345606.
- diglyceride (1-18:0, 2-16:1) + phosphatidylethanolamine (1-16:0, 2-18:1) ⇌ triglyceride (1-18:0, 2-16:1, 3-18:1) + 1-acylglycerophosphoethanolamine (16:0) in the endoplasmic reticulum membrane. PE (1-16:0, 2-18:1) diacylglycerol (1-18:0, 2-16:1) acyltransferase, ER membrane (EC 2.3.1.158), encoded by YNR008W. PMID 22345606.
- diglyceride (1-18:0, 2-16:1) + phosphatidylethanolamine (1-16:1, 2-18:1) ⇌ triglyceride (1-18:0, 2-16:1, 3-18:1) + 1-acylglycerophosphoethanolamine (16:1) in the endoplasmic reticulum membrane. PE (1-16:1, 2-18:1) diacylglycerol (1-18:0, 2-16:1) acyltransferase, ER membrane (EC 2.3.1.158), encoded by YNR008W. PMID 22345606.
- diglyceride (1-18:0, 2-16:1) + phosphatidylethanolamine (1-18:0, 2-18:1) ⇌ triglyceride (1-18:0, 2-16:1, 3-18:1) + 1-acylglycerophosphoethanolamine (18:0) in the endoplasmic reticulum membrane. PE (1-18:0, 2-18:1) diacylglycerol (1-18:0, 2-16:1) acyltransferase, ER membrane (EC 2.3.1.158), encoded by YNR008W. PMID 22345606.
- diglyceride (1-18:0, 2-16:1) + phosphatidylethanolamine (1-18:1, 2-18:1) ⇌ triglyceride (1-18:0, 2-16:1, 3-18:1) + 1-acylglycerophosphoethanolamine (18:1) in the endoplasmic reticulum membrane. PE (1-18:1, 2-18:1) diacylglycerol (1-18:0, 2-16:1) acyltransferase, ER membrane (EC 2.3.1.158), encoded by YNR008W. PMID 22345606.
- diglyceride (1-18:0, 2-16:1) + phosphatidylcholine (1-16:0, 2-18:1) ⇌ triglyceride (1-18:0, 2-16:1, 3-18:1) + 1-acylglycerophosphocholine (16:0) in the endoplasmic reticulum membrane. PC (1-16:0, 2-18:1) diacylglycerol (1-18:0, 2-16:1) acyltransferase, ER membrane (EC 2.3.1.158), encoded by YNR008W. PMID 22345606.
- diglyceride (1-18:0, 2-16:1) + phosphatidylcholine (1-16:1, 2-18:1) ⇌ triglyceride (1-18:0, 2-16:1, 3-18:1) + 1-acylglycerophosphocholine (16:1) in the endoplasmic reticulum membrane. PC (1-16:1, 2-18:1) diacylglycerol (1-18:0, 2-16:1) acyltransferase, ER membrane (EC 2.3.1.158), encoded by YNR008W. PMID 22345606.
- diglyceride (1-18:0, 2-16:1) + phosphatidylcholine (1-18:1, 2-18:1) ⇌ triglyceride (1-18:0, 2-16:1, 3-18:1) + 1-acylglycerophosphocholine (18:1) in the endoplasmic reticulum membrane. PC (1-18:1, 2-18:1) diacylglycerol (1-18:0, 2-16:1) acyltransferase, ER membrane (EC 2.3.1.158), encoded by YNR008W. PMID 22345606.
- diglyceride (1-18:1, 2-16:1) + phosphatidylcholine (1-18:1, 2-16:1) ⇌ triglyceride (1-18:1, 2-16:1, 3-16:1) + 1-acylglycerophosphocholine (18:1) in the endoplasmic reticulum membrane. PC (1-18:1, 2-16:1) diacylglycerol (1-18:1, 2-16:1) acyltransferase, ER membrane (EC 2.3.1.158), encoded by YNR008W. PMID 22345606.
- diglyceride (1-18:1, 2-16:1) + phosphatidylethanolamine (1-16:0, 2-16:1) ⇌ triglyceride (1-18:1, 2-16:1, 3-16:1) + 1-acylglycerophosphoethanolamine (16:0) in the endoplasmic reticulum membrane. PE (1-16:0, 2-16:1) diacylglycerol (1-18:1, 2-16:1) acyltransferase, ER membrane (EC 2.3.1.158), encoded by YNR008W. PMID 22345606.
- diglyceride (1-18:1, 2-16:1) + phosphatidylethanolamine (1-16:1, 2-16:1) ⇌ triglyceride (1-18:1, 2-16:1, 3-16:1) + 1-acylglycerophosphoethanolamine (16:1) in the endoplasmic reticulum membrane. PE (1-16:1, 2-16:1) diacylglycerol (1-18:1, 2-16:1) acyltransferase, ER membrane (EC 2.3.1.158), encoded by YNR008W. PMID 22345606.
- diglyceride (1-18:1, 2-16:1) + phosphatidylethanolamine (1-18:0, 2-16:1) ⇌ triglyceride (1-18:1, 2-16:1, 3-16:1) + 1-acylglycerophosphoethanolamine (18:0) in the endoplasmic reticulum membrane. PE (1-18:0, 2-16:1) diacylglycerol (1-18:1, 2-16:1) acyltransferase, ER membrane (EC 2.3.1.158), encoded by YNR008W. PMID 22345606.
- diglyceride (1-18:1, 2-16:1) + phosphatidylethanolamine (1-18:1, 2-16:1) ⇌ triglyceride (1-18:1, 2-16:1, 3-16:1) + 1-acylglycerophosphoethanolamine (18:1) in the endoplasmic reticulum membrane. PE (1-18:1, 2-16:1) diacylglycerol (1-18:1, 2-16:1) acyltransferase, ER membrane (EC 2.3.1.158), encoded by YNR008W. PMID 22345606.
- diglyceride (1-18:1, 2-16:1) + phosphatidylcholine (1-16:0, 2-16:1) ⇌ triglyceride (1-18:1, 2-16:1, 3-16:1) + 1-acylglycerophosphocholine (16:0) in the endoplasmic reticulum membrane. PC (1-16:0, 2-16:1) diacylglycerol (1-18:1, 2-16:1) acyltransferase, ER membrane (EC 2.3.1.158), encoded by YNR008W. PMID 22345606.
- diglyceride (1-18:1, 2-16:1) + phosphatidylcholine (1-16:1, 2-16:1) ⇌ triglyceride (1-18:1, 2-16:1, 3-16:1) + 1-acylglycerophosphocholine (16:1) in the endoplasmic reticulum membrane. PC (1-16:1, 2-16:1) diacylglycerol (1-18:1, 2-16:1) acyltransferase, ER membrane (EC 2.3.1.158), encoded by YNR008W. PMID 22345606.
- diglyceride (1-18:1, 2-16:1) + phosphatidylcholine (1-18:0, 2-16:1) ⇌ triglyceride (1-18:1, 2-16:1, 3-16:1) + 1-acylglycerophosphocholine (18:0) in the endoplasmic reticulum membrane. PC (1-18:0, 2-16:1) diacylglycerol (1-18:1, 2-16:1) acyltransferase, ER membrane (EC 2.3.1.158), encoded by YNR008W. PMID 22345606.
- diglyceride (1-18:1, 2-16:1) + phosphatidylcholine (1-18:0, 2-18:1) ⇌ triglyceride (1-18:1, 2-16:1, 3-18:1) + 1-acylglycerophosphocholine (18:0) in the endoplasmic reticulum membrane. PC (1-18:0, 2-18:1) diacylglycerol (1-18:1, 2-16:1) acyltransferase, ER membrane (EC 2.3.1.158), encoded by YNR008W. PMID 22345606.
- diglyceride (1-18:1, 2-16:1) + phosphatidylethanolamine (1-16:0, 2-18:1) ⇌ triglyceride (1-18:1, 2-16:1, 3-18:1) + 1-acylglycerophosphoethanolamine (16:0) in the endoplasmic reticulum membrane. PE (1-16:0, 2-18:1) diacylglycerol (1-18:1, 2-16:1) acyltransferase, ER membrane (EC 2.3.1.158), encoded by YNR008W. PMID 22345606.
- diglyceride (1-18:1, 2-16:1) + phosphatidylethanolamine (1-16:1, 2-18:1) ⇌ triglyceride (1-18:1, 2-16:1, 3-18:1) + 1-acylglycerophosphoethanolamine (16:1) in the endoplasmic reticulum membrane. PE (1-16:1, 2-18:1) diacylglycerol (1-18:1, 2-16:1) acyltransferase, ER membrane (EC 2.3.1.158), encoded by YNR008W. PMID 22345606.
- diglyceride (1-18:1, 2-16:1) + phosphatidylethanolamine (1-18:0, 2-18:1) ⇌ triglyceride (1-18:1, 2-16:1, 3-18:1) + 1-acylglycerophosphoethanolamine (18:0) in the endoplasmic reticulum membrane. PE (1-18:0, 2-18:1) diacylglycerol (1-18:1, 2-16:1) acyltransferase, ER membrane (EC 2.3.1.158), encoded by YNR008W. PMID 22345606.
- diglyceride (1-18:1, 2-16:1) + phosphatidylethanolamine (1-18:1, 2-18:1) ⇌ triglyceride (1-18:1, 2-16:1, 3-18:1) + 1-acylglycerophosphoethanolamine (18:1) in the endoplasmic reticulum membrane. PE (1-18:1, 2-18:1) diacylglycerol (1-18:1, 2-16:1) acyltransferase, ER membrane (EC 2.3.1.158), encoded by YNR008W. PMID 22345606.
- diglyceride (1-18:1, 2-16:1) + phosphatidylcholine (1-16:0, 2-18:1) ⇌ triglyceride (1-18:1, 2-16:1, 3-18:1) + 1-acylglycerophosphocholine (16:0) in the endoplasmic reticulum membrane. PC (1-16:0, 2-18:1) diacylglycerol (1-18:1, 2-16:1) acyltransferase, ER membrane (EC 2.3.1.158), encoded by YNR008W. PMID 22345606.
- diglyceride (1-18:1, 2-16:1) + phosphatidylcholine (1-16:1, 2-18:1) ⇌ triglyceride (1-18:1, 2-16:1, 3-18:1) + 1-acylglycerophosphocholine (16:1) in the endoplasmic reticulum membrane. PC (1-16:1, 2-18:1) diacylglycerol (1-18:1, 2-16:1) acyltransferase, ER membrane (EC 2.3.1.158), encoded by YNR008W. PMID 22345606.
- diglyceride (1-18:1, 2-16:1) + phosphatidylcholine (1-18:1, 2-18:1) ⇌ triglyceride (1-18:1, 2-16:1, 3-18:1) + 1-acylglycerophosphocholine (18:1) in the endoplasmic reticulum membrane. PC (1-18:1, 2-18:1) diacylglycerol (1-18:1, 2-16:1) acyltransferase, ER membrane (EC 2.3.1.158), encoded by YNR008W. PMID 22345606.
- diglyceride (1-16:0, 2-18:1) + phosphatidylcholine (1-18:1, 2-18:1) ⇌ triglyceride (1-16:0, 2-18:1, 3-18:1) + 1-acylglycerophosphocholine (18:1) in the endoplasmic reticulum membrane. PC (1-18:1, 2-18:1) diacylglycerol (1-16:0, 2-18:1) acyltransferase, ER membrane (EC 2.3.1.158), encoded by YNR008W. PMID 22345606.
- diglyceride (1-16:0, 2-18:1) + phosphatidylethanolamine (1-16:0, 2-18:1) ⇌ triglyceride (1-16:0, 2-18:1, 3-18:1) + 1-acylglycerophosphoethanolamine (16:0) in the endoplasmic reticulum membrane. PE (1-16:0, 2-18:1) diacylglycerol (1-16:0, 2-18:1) acyltransferase, ER membrane (EC 2.3.1.158), encoded by YNR008W. PMID 22345606.
- diglyceride (1-16:0, 2-18:1) + phosphatidylethanolamine (1-16:1, 2-18:1) ⇌ triglyceride (1-16:0, 2-18:1, 3-18:1) + 1-acylglycerophosphoethanolamine (16:1) in the endoplasmic reticulum membrane. PE (1-16:1, 2-18:1) diacylglycerol (1-16:0, 2-18:1) acyltransferase, ER membrane (EC 2.3.1.158), encoded by YNR008W. PMID 22345606.
- diglyceride (1-16:0, 2-18:1) + phosphatidylethanolamine (1-18:0, 2-18:1) ⇌ triglyceride (1-16:0, 2-18:1, 3-18:1) + 1-acylglycerophosphoethanolamine (18:0) in the endoplasmic reticulum membrane. PE (1-18:0, 2-18:1) diacylglycerol (1-16:0, 2-18:1) acyltransferase, ER membrane (EC 2.3.1.158), encoded by YNR008W. PMID 22345606.
- diglyceride (1-16:0, 2-18:1) + phosphatidylethanolamine (1-18:1, 2-18:1) ⇌ triglyceride (1-16:0, 2-18:1, 3-18:1) + 1-acylglycerophosphoethanolamine (18:1) in the endoplasmic reticulum membrane. PE (1-18:1, 2-18:1) diacylglycerol (1-16:0, 2-18:1) acyltransferase, ER membrane (EC 2.3.1.158), encoded by YNR008W. PMID 22345606.
- diglyceride (1-16:0, 2-18:1) + phosphatidylcholine (1-16:0, 2-18:1) ⇌ triglyceride (1-16:0, 2-18:1, 3-18:1) + 1-acylglycerophosphocholine (16:0) in the endoplasmic reticulum membrane. PC (1-16:0, 2-18:1) diacylglycerol (1-16:0, 2-18:1) acyltransferase, ER membrane (EC 2.3.1.158), encoded by YNR008W. PMID 22345606.
- diglyceride (1-16:0, 2-18:1) + phosphatidylcholine (1-16:1, 2-18:1) ⇌ triglyceride (1-16:0, 2-18:1, 3-18:1) + 1-acylglycerophosphocholine (16:1) in the endoplasmic reticulum membrane. PC (1-16:1, 2-18:1) diacylglycerol (1-16:0, 2-18:1) acyltransferase, ER membrane (EC 2.3.1.158), encoded by YNR008W. PMID 22345606.
- diglyceride (1-16:0, 2-18:1) + phosphatidylcholine (1-18:0, 2-18:1) ⇌ triglyceride (1-16:0, 2-18:1, 3-18:1) + 1-acylglycerophosphocholine (18:0) in the endoplasmic reticulum membrane. PC (1-18:0, 2-18:1) diacylglycerol (1-16:0, 2-18:1) acyltransferase, ER membrane (EC 2.3.1.158), encoded by YNR008W. PMID 22345606.
- diglyceride (1-16:1, 2-18:1) + phosphatidylcholine (1-18:0, 2-16:1) ⇌ triglyceride (1-16:1, 2-18:1, 3-16:1) + 1-acylglycerophosphocholine (18:0) in the endoplasmic reticulum membrane. PC (1-18:0, 2-16:1) diacylglycerol (1-16:1, 2-18:1) acyltransferase, ER membrane (EC 2.3.1.158), encoded by YNR008W. PMID 22345606.
- diglyceride (1-16:1, 2-18:1) + phosphatidylethanolamine (1-16:0, 2-16:1) ⇌ triglyceride (1-16:1, 2-18:1, 3-16:1) + 1-acylglycerophosphoethanolamine (16:0) in the endoplasmic reticulum membrane. PE (1-16:0, 2-16:1) diacylglycerol (1-16:1, 2-18:1) acyltransferase, ER membrane (EC 2.3.1.158), encoded by YNR008W. PMID 22345606.